Data on one enzyme class from the literature (BRENDA) (part 13 of 13)
Reaction: acyl-CoA + cholesterol = CoA + cholesterol ester

Application (continued):
- pharmacology (the results strongly support the idea that CS-505 could be promising as a therapeutic agent for the treatment of atherosclerosis); Mus musculus [Terasaka 2007]

KM (mM):
- 0.0071 oleoyl-CoA wild-type enzyme; Homo sapiens [Lu 2002]
- for the various Cys-deficient mutant ACAT1s, the Km value for oleoyl-coenzyme A is approximately 2fold higher than the value for the wild-type enzyme, ranging between 0.012 und 0.015 mM; Homo sapiens [Lu 2002]

Specific activity (µmol/min/mg):
- 3.5 4 purified recombinant enzyme; Homo sapiens [Lu 2002]

IC50 (mM):
- 0.000004 aortic microsomes, pH 7.4, 37°C 9-(benzo[d]oxazol-2-ylthio)-N-(2,6-diisopropylphenyl)-nonanamide; Oryctolagus cuniculus [Shibuya 2018]

Enzyme: EC 2.3.1.26: sterol O-acyltransferase.
Names used:
- A2; Chlorocebus aethiops [Das 2008a]
- ACAT; Rattus norvegicus, Cricetulus griseus, Mus musculus, Homo sapiens, Oryctolagus cuniculus [Gelain 2006, Ohshiro 2007, Gelain 2005, Bose 2005, Fujiwara 2007, Terasaka 2007, Adameova 2007, An 2008, Choi 2007, Takahashi 2008, Miike 2008, Rho 2007, Hu 2010, Ohta 2010, Rogers 2015, Toledo 2013, Shibuya 2018]
- ACAT (two ACAT genes have been identified in mammals, ACAT-1 and ACAT-2); Mesocricetus auratus [Vojtassakova 2007]
- ACAT (two isoforms, ACAT1 and ACAT2); Mammalia [Benfatti 2007]
- ACAT-1; Homo sapiens, Cricetulus griseus, Mus musculus [Suguro 2006, Park 2007, Ohshiro 2007, Terasaka 2007, Ikenoya 2007, An 2007, Hans 2008]
- ACAT-2; Homo sapiens, Cricetulus griseus [Park 2007, Ohshiro 2007, Terasaka 2007, Ikenoya 2007, An 2007]
- ACAT1; Homo sapiens, Chlorocebus aethiops, Mus musculus [An 2006, Ohshiro 2007, Pramfalk 2007, He 2007, Das 2008b, Chang 2010, Rogers 2012, Ohtawa 2013a, Ohtawa 2013b, Ohtawa 2013c, Tomita 2014, Rogers 2015, Neumann 2019]
- ACAT2; Homo sapiens, Rattus norvegicus, Chlorocebus aethiops, Chlorocebus sabaeus, Mus musculus [An 2006, Ohshiro 2007, Parini 2008, Pramfalk 2007, Das 2008a, Das 2008b, Rogers 2012, Ohtawa 2013a, Ohtawa 2013b, Ohtawa 2013c, He 2015, Rogers 2015, Warrier 2016, Zhan 2015, Zhan 2016]
- acyl coenzyme A: cholesteryl acyltransferase; Homo sapiens [He 2007]
- acyl-CoA cholesterol acyltransferase; Homo sapiens, Mus musculus [Kitamura 2007, Toledo 2013]
- acyl-CoA cholesterol O-acyltransferase; Mammalia [Benfatti 2007]
- acyl-CoA: cholesterol acyltransferase; Rattus norvegicus, Homo sapiens, Cricetulus griseus, Mus musculus [Gelain 2006, Park 2007, Ohshiro 2007, Rho 2007]
- acyl-CoA:cholesterol acyltransferase; Mammalia, Homo sapiens, Mus musculus, Rattus norvegicus, Oryctolagus cuniculus [Benfatti 2007, Song 2008, Terasaka 2007, An 2007, Lee 2008, Adameova 2007, Takahashi 2008, Miike 2008, Rogers 2015]
- acyl-CoA:cholesterol acyltransferase 1; Chlorocebus aethiops, Homo sapiens, Mus musculus [Das 2008b, Ohtawa 2013a, Ohtawa 2013b, Ohtawa 2013c, Tomita 2014]
- acyl-CoA:cholesterol acyltransferase 2; Homo sapiens, Chlorocebus aethiops, Chlorocebus sabaeus [Song 2006, Parini 2008, Das 2008a, Das 2008b, Ohtawa 2013a, Ohtawa 2013b, Ohtawa 2013c]
- acyl-coA:cholesterol o-acyl transferase 2; Mus musculus [Warrier 2016]
- acyl-coenzyme A: cholesterol acyltransferase; Homo sapiens, Rattus norvegicus [Choi 2007]
- acyl-coenzyme A:cholesterol acyltransferase; Homo sapiens [Pramfalk 2007, An 2008]
- acyl-coenzyme A:cholesterol acyltransferase 1; Homo sapiens [Guo 2005]
- acyl-coenzyme A:cholesterol acyltransferase 2; Mus musculus, Homo sapiens [Bell 2006, He 2015]
- acyl-coenzyme A:cholesterol acyltransferase-1; Homo sapiens [Suguro 2006]
- acyl-coenzyme A:cholesterol O-acyltransferase; Homo sapiens, Mesocricetus auratus [Ikenoya 2007, Vojtassakova 2007]
- acyl-coenzymeA cholesterol acyltransferase; Homo sapiens [Kitamura 2007]
- acyl-coenzymeA:cholesterol acyl-transferase; Mus musculus, Homo sapiens [Fujiwara 2007]
- AsAT; Candida albicans [Kim 2004]
- cholesterol acyltransferase 2; Homo sapiens [Zhan 2015]
- hACAT; Homo sapiens [Fujiwara 2007]
- hACAT-1; Homo sapiens [Im 2006, Jeong 2005, Song 2008, Lee 2008]
- hACAT-2; Homo sapiens [Im 2006, Jeong 2005, Song 2008, Lee 2008]
- hACAT1; Homo sapiens [Guo 2005]
- SOAT; Homo sapiens, Mus musculus [Rogers 2015]
- SOAT!; Homo sapiens [Iwasaki 2017]
- Soat1; Homo sapiens, Mus musculus, Oryctolagus cuniculus, Coturnix coturnix [Pramfalk 2007, Rogers 2015, Shibuya 2018, Lin 2020, Farhat 2024]
- Soat2; Homo sapiens, Mus musculus, Chlorocebus aethiops [Pramfalk 2007, Zhang 2014, Rogers 2015, Warrier 2016, Lopez 2018, Ohshiro 2018, Iwasaki 2017, Zhan 2016]
- sterol O-acyltransferase 1; Mus musculus, Homo sapiens [Farhat 2024]
- sterol O-acyltransferase 2; Mus musculus [Zhang 2014, Warrier 2016, Lopez 2018]
- steroyl O-acyltransferase 1; Homo sapiens [Pramfalk 2007]
- steroyl O-acyltransferase 2; Homo sapiens [Pramfalk 2007]

References:
[Lu 2002] Lu, X.; Lin, S.; Chang, C.C.Y.; Chang, T. Mutant acyl-coenzyme A: cholesterol acyltransferase 1 devoid of cysteine residues remains catalytically active (2002), J. Biol. Chem., 277, 711-718.
[Kim 2004] Kim, K.Y.; Shin, Y.K.; Park, J.C.; Kim, J.H.; Yang, H.; Han, D.M.; Paik, Y.K. Molecular cloning and biochemical characterization of Candida albicans acyl-CoA:sterol acyltransferase, a potential target of antifungal agents (2004), Biochem. Biophys. Res. Commun., 319, 911-919.
[Gelain 2006] Gelain, A.; Barlocco, D.; Kwon, B.M.; Jeong, T.S.; Im, K.R.; Legnani, L.; Toma, L. 3-Heptylamino-5-phenylpyridazine derivatives as analogues of acyl-CoA: cholesterol acyltransferase inhibitors containing the N-heptyl-N-arylureidic moiety (2006), Arch. Pharm., 339, 645-651.
[Im 2006] Im, K.R.; Jeong, T.S.; Kwon, B.M.; Baek, N.I.; Kim, S.H.; Kim, D.K. Acyl-CoA: cholesterol acyltransferase inhibitors from Ilex macropoda (2006), Arch. Pharm. Res., 29, 191-194.
[Bell 2006] Bell, T.A.; Brown, J.M.; Graham, M.J.; Lemonidis, K.M.; Crooke, R.M.; Rudel, L.L. Liver-specific inhibition of acyl-coenzyme A:cholesterol acyltransferase 2 with antisense oligonucleotides limits atherosclerosis development in apolipoprotein B100-only low-density lipoprotein receptor-/- mice (2006), Arterioscler. Thromb. Vasc. Biol., 26, 1814-1820.
[Suguro 2006] Suguro, T.; Watanabe, T.; Kanome, T.; Kodate, S.; Hirano, T.; Miyazaki, A.; Adachi, M. Serotonin acts as an up-regulator of acyl-coenzyme A:cholesterol acyltransferase-1 in human monocyte-macrophages (2006), Atherosclerosis, 186, 275-281.
[Song 2006] Song, B.L.; Wang, C.H.; Yao, X.M.; Yang, L.; Zhang, W.J.; Wang, Z.Z.; Zhao, X.N.; Yang, J.B.; Qi, W.; Yang, X.Y.; Inoue, K.; Lin, Z.X.; Zhang, H.Z.; Kodama, T.; Chang, C.C.; Liu, Y.K.; Chang, T.Y.; Li, B.L. Human acyl-CoA:cholesterol acyltransferase 2 gene expression in intestinal Caco-2 cells and in hepatocellular carcinoma (2006), Biochem. J., 394, 617-626.
[Guo 2005] Guo, Z.Y.; Chang, C.C.; Lu, X.; Chen, J.; Li, B.L.; Chang, T.Y. The disulfide linkage and the free sulfhydryl accessibility of acyl-coenzyme A:cholesterol acyltransferase 1 as studied by using mPEG5000-maleimide (2005), Biochemistry, 44, 6537-6546.
[Park 2007] Park, Y.D.; Lee, W.S.; An, S.; Jeong, T.S. Human acyl-CoA: cholesterol acyltransferase inhibitory activities of aliphatic acid amides from Zanthoxylum piperitum DC (2007), Biol. Pharm. Bull., 30, 205-207.
[Jeong 2005] Jeong, T.; Kim, K.S.; Yu, H.; Kim, M.J.; Cho, K.; Choi, Y.; Kim, H.; Park, H.; Lee, W.S. Saucerneol B derivatives as human acyl-CoA: cholesterol acyltransferase inhibitors (2005), Bioorg. Med. Chem. Lett., 15, 385-388.
[Benfatti 2007] Benfatti, F.; Cardillo, G.; Gentilucci, L.; Tolomelli, A. Synthesis and biological evaluation of unprecedented classes of spiro-beta-lactams and azido-beta-lactams as acyl-CoA:cholesterol acyltransferase inhibitors (2007), Bioorg. Med. Chem. Lett., 17, 1946-1950.
[An 2006] An, S.; Cho, K.H.; Lee, W.S.; Lee, J.O.; Paik, Y.K.; Jeong, T.S. A critical role for the histidine residues in the catalytic function of acyl-CoA:cholesterol acyltransferase catalysis: evidence for catalytic difference between ACAT1 and ACAT2 (2006), FEBS Lett., 580, 2741-2749.
[Ohshiro 2007] Ohshiro, T.; Rudel, L.L.; Omura, S.; Tomoda, H. Selectivity of microbial acyl-CoA: cholesterol acyltransferase inhibitors toward isozymes (2007), J. Antibiot., 60, 43-51.
[Gelain 2005] Gelain, A.; Bettinelli, I.; Barlocco, D.; Kwon, B.M.; Jeong, T.S.; Cho, K.H.; Toma, L. Mono- or diphenylpyridazines connected to N-(2,4-difluorophenyl)-N-heptylurea as acyl-CoA:cholesterol acyltransferase inhibitors (2005), J. Med. Chem., 48, 7708-7713.
[Bose 2005] Bose, C.; Bhuvaneswaran, C.; Udupa, K.B. Age-related alteration in hepatic acyl-CoA: cholesterol acyltransferase and its relation to LDL receptor and MAPK (2005), Mech. Ageing Dev., 126, 740-751.
[Song 2008] Song, M.C.; Yang, H.J.; Jeong, T.S.; Kim, K.T.; Baek, N.I. Heterocyclic compounds from Chrysanthemum coronarium L. and their inhibitory activity on hACAT-1, hACAT-2, and LDL-oxidation (2008), Arch. Pharm. Res., 31, 573-578.
[Fujiwara 2007] Fujiwara, Y.; Kiyota, N.; Hori, M.; Matsushita, S.; Iijima, Y.; Aoki, K.; Shibata, D.; Takeya, M.; Ikeda, T.; Nohara, T.; Nagai, R. Esculeogenin A, a new tomato sapogenol, ameliorates hyperlipidemia and atherosclerosis in ApoE-deficient mice by inhibiting ACAT (2007), Arterioscler. Thromb. Vasc. Biol., 27, 2400-2406.
[Parini 2008] Parini, P.; Gustafsson, U.; Davis, M.A.; Larsson, L.; Einarsson, C.; Wilson, M.; Rudling, M.; Tomoda, H.; Omura, S.; Sahlin, S.; Angelin, B.; Rudel, L.L.; Eriksson, M. Cholesterol synthesis inhibition elicits an integrated molecular response in human livers including decreased ACAT2 (2008), Arterioscler. Thromb. Vasc. Biol., 28, 1200-1206.
[Terasaka 2007] Terasaka, N.; Miyazaki, A.; Kasanuki, N.; Ito, K.; Ubukata, N.; Koieyama, T.; Kitayama, K.; Tanimoto, T.; Maeda, N.; Inaba, T. ACAT inhibitor pactimibe sulfate (CS-505) reduces and stabilizes atherosclerotic lesions by cholesterol-lowering and direct effects in apolipoprotein E-deficient mice (2007), Atherosclerosis, 190, 239-247.
[Ikenoya 2007] Ikenoya, M.; Yoshinaka, Y.; Kobayashi, H.; Kawamine, K.; Shibuya, K.; Sato, F.; Sawanobori, K.; Watanabe, T.; Miyazaki, A. A selective ACAT-1 inhibitor, K-604, suppresses fatty streak lesions in fat-fed hamsters without affecting plasma cholesterol levels (2007), Atherosclerosis, 191, 290-297.
[Pramfalk 2007] Pramfalk, C.; Angelin, B.; Eriksson, M.; Parini, P. Cholesterol regulates ACAT2 gene expression and enzyme activity in human hepatoma cells (2007), Biochem. Biophys. Res. Commun., 364, 402-409.
[An 2007] An, S.; Park, Y.; Paik, Y.; Jeong, T.; Lee, W.S. Human ACAT inhibitory effects of shikonin derivatives from Lithospermum erythrorhizon (2007), Bioorg. Med. Chem. Lett., 17, 1112-1116.
[Kitamura 2007] Kitamura, A.; Imai, S.; Yabuki, M.; Komuro, S. The new acyl-CoA cholesterol acyltransferase inhibitor SMP-797 does not interact with statins via OATP1B1 in human cryopreserved hepatocytes and oocytes expressing systems (2007), Biopharm. Drug Dispos., 28, 517-525.
[Lee 2008] Lee, J.H.; Ryu, Y.B.; Lee, B.W.; Kim, J.H.; Lee, W.S.; Park, Y.; Jeong, T.; Park, K.H. Human acyl-CoA:cholesterol acyltransferase (hACAT) inhibitory activities of triterpenoids from roots of Glycine max (L.) merr (2008), Bull. Korean Chem. Soc., 29, 615-619.
[Hans 2008] Hans, C.P.; Zerfaoui, M.; Naura, A.S.; Catling, A.; Boulares, A.H. Differential effects of PARP inhibition on vascular cell survival and ACAT-1 expression favouring atherosclerotic plaque stability (2008), Cardiovasc. Res., 78, 429-439.
[Adameova 2007] Adameova, A.; Ravingerova, T.; Svec, P.; Faberova, V.; Kuzelova, M. The myocardial infarct size-limiting and antiarrhythmic effects of acyl-CoA:cholesterol acyltransferase inhibitor VULM 1457 protect the hearts of diabetic-hypercholesterolaemic rats against ischaemia/reperfusion injury both in vitro and in vivo (2007), Eur. J. Pharmacol., 576, 114-121.
[An 2008] An, S.; Jang, Y.S.; Park, J.S.; Kwon, B.M.; Paik, Y.K.; Jeong, T.S. Inhibition of acyl-coenzyme A:cholesterol acyltransferase stimulates cholesterol efflux from macrophages and stimulates farnesoid X receptor in hepatocytes (2008), Exp. Mol. Med., 40, 407-417.
[Vojtassakova 2007] Vojtassakova, E.; Synekova, M.; Tazka, D.; Matyas, S.; Hozova, R.; Sadlonova, I.; Svec, P. Effect of VULM 1457, an ACAT inhibitor, on serum lipid levels and on real time red blood cell flow in diabetic and non-diabetic hamsters fed high cholesterol-lipid diet (2007), Gen. Physiol. Biophys., 26, 254-259.
[Das 2008a] Das, A.; Davis, M.A.; Tomoda, H.; Omura, S.; Rudel, L.L. Identification of the interaction site within acyl-CoA:cholesterol acyltransferase 2 for the isoform-specific inhibitor pyripyropene A (2008), J. Biol. Chem., 283, 10453-10460.
[Choi 2007] Choi, J.H.; Rho, M.; Lee, S.W.; Kwon, O.E.; Park, H.R.; Kang, J.Y.; Lee, S.H.; Lee, H.S.; Bae, K.H.; Kim, Y.K. Glabrol, an acyl-coenzyme A: cholesterol acyltransferase inhibitor from licorice roots (2007), J. Ethnopharmacol., 110, 563-566.
[He 2007] He, P.; Cheng, B.; Wang, Y.; Wang, H. Effect of tumor necrosis factor-alpha on acyl coenzyme A: cholesteryl acyltransferase activity and ACAT1 gene expression in THP-1 macrophages (2007), J. Huazhong Univ. Sci. Technol. Med. Sci., 27, 170-172.
[Das 2008b] Das, A.; Davis, M.A.; Rudel, L.L. Identification of putative active site residues of ACAT enzymes (2008), J. Lipid Res., 49, 1770-1781.
[Takahashi 2008] Takahashi, K.; Kasai, M.; Ohta, M.; Shoji, Y.; Kunishiro, K.; Kanda, M.; Kurahashi, K.; Shirahase, H. Novel indoline-based acyl-CoA:cholesterol acyltransferase inhibitor with antiperoxidative activity: improvement of physicochemical properties and biological activities by introduction of carboxylic acid (2008), J. Med. Chem., 51, 4823-4833.
[Miike 2008] Miike, T.; Shirahase, H.; Jino, H.; Kunishiro, K.; Kanda, M.; Kurahashi, K. Effects of an anti-oxidative ACAT inhibitor on apoptosis/necrosis and cholesterol accumulation under oxidative stress in THP-1 cell-derived foam cells (2008), Life Sci., 82, 79-84.
[Rho 2007] Rho, M.; Lee, S.W.; Park, H.R.; Choi, J.; Kang, J.Y.; Kim, K.; Lee, H.S.; Kim, Y.K. ACAT inhibition of alkamides identified in the fruits of Piper nigrum (2007), Phytochemistry, 68, 899-903.
[Chang 2010] Chang, C.C.; Miyazaki, A.; Dong, R.; Kheirollah, A.; Yu, C.; Geng, Y.; Higgs, H.N.; Chang, T.Y. Purification of recombinant acyl-coenzyme A:cholesterol acyltransferase 1 (ACAT1) from H293 cells and binding studies between the enzyme and substrates using difference intrinsic fluorescence spectroscopy (2010), Biochemistry, 49, 9957-9963.
[Hu 2010] Hu, H.; Liao, H.; Zhang, J.; Wu, W.; Yan, J.; Yan, Y.; Zhao, Q.; Zou, Y.; Chai, X.; Yu, S.; Wu, Q. First identification of xanthone sulfonamides as potent acyl-CoA:cholesterol acyltransferase (ACAT) inhibitors (2010), Bioorg. Med. Chem. Lett., 20, 3094-3097.
[Ohta 2010] Ohta, M.; Takahashi, K.; Kasai, M.; Shoji, Y.; Kunishiro, K.; Miike, T.; Kanda, M.; Mukai, C.; Shirahase, H. Novel tetrahydroisoquinoline derivatives with inhibitory activities against acyl-CoA: cholesterol acyltransferase and lipid peroxidation (2010), Chem. Pharm. Bull., 58, 1066-1076.
[Rogers 2012] Rogers, M.A.; Liu, J.; Kushnir, M.M.; Bryleva, E.; Rockwood, A.L.; Meikle, A.W.; Shapiro, D.; Vaisman, B.L.; Remaley, A.T.; Chang, C.C.; Chang, T.Y. Cellular pregnenolone esterification by acyl-CoA:cholesterol acyltransferase (2012), J. Biol. Chem., 287, 17483-17492.
[Ohtawa 2013a] Ohtawa, M.; Yamazaki, H.; Ohte, S.; Matsuda, D.; Ohshiro, T.; Rudel, L.L.; Omura, S.; Tomoda, H.; Nagamitsu, T. Synthesis and structure-activity relationship of pyripyropene A derivatives as potent and selective acyl-CoA:cholesterol acyltransferase 2 (ACAT2) inhibitors: part 1 (2013), Bioorg. Med. Chem. Lett., 23, 1285-1287.
[Ohtawa 2013b] Ohtawa, M.; Yamazaki, H.; Matsuda, D.; Ohshiro, T.; Rudel, L.L.; Omura, S.; Tomoda, H.; Nagamitsu, T. Synthesis and structure-activity relationship of pyripyropene A derivatives as potent and selective acyl-CoA:cholesterol acyltransferase 2 (ACAT2) inhibitors: part 2 (2013), Bioorg. Med. Chem. Lett., 23, 2659-2662.
[Ohtawa 2013c] Ohtawa, M.; Yamazaki, H.; Ohte, S.; Matsuda, D.; Ohshiro, T.; Rudel, L.L.; Omura, S.; Tomoda, H.; Nagamitsu, T. Synthesis and structure-activity relationship of pyripyropene A derivatives as potent and selective acyl-CoA:cholesterol acyltransferase 2 (ACAT2) inhibitors: part 3 (2013), Bioorg. Med. Chem. Lett., 23, 3798-3801.
[Zhang 2014] Zhang, J.; Sawyer, J.K.; Marshall, S.M.; Kelley, K.L.; Davis, M.A.; Wilson, M.D.; Brown, J.M.; Rudel, L.L. Cholesterol esters (CE) derived from hepatic sterol O-acyltransferase 2 (SOAT2) are associated with more atherosclerosis than CE from intestinal SOAT2 (2014), Circ. Res., 115, 826-833.
[He 2015] He, X.; Leow, K.Y.; Yang, H.; Heng, C.K. Functional characterization of two single nucleotide polymorphisms of acyl-coenzyme A:cholesterol acyltransferase 2 (2015), Gene, 566, 236-241.
[Tomita 2014] Tomita, K.; Teratani, T.; Suzuki, T.; Shimizu, M.; Sato, H.; Narimatsu, K.; Usui, S.; Furuhashi, H.; Kimura, A.; Nishiyama, K.; Maejima, T.; Okada, Y.; Kurihara, C.; Shimamura, K.; Ebinuma, H.; Saito, H.; Yokoyama, H.; Watanabe, C.; Komoto, S.; Nagao, S.; Sugiyama, K.; Aosasa, S.; Hatsuse, K.; Yamamoto, J.; Hibi, T.; Miura, S.; Hokari, R.; Kanai, T. Acyl-CoA:cholesterol acyltransferase 1 mediates liver fibrosis by regulating free cholesterol accumulation in hepatic stellate cells (2014), J. Hepatol., 61, 98-106.
[Rogers 2015] Rogers, M.A.; Liu, J.; Song, B.L.; Li, B.L.; Chang, C.C.; Chang, T.Y. Acyl-CoA:cholesterol acyltransferases (ACATs/SOATs): enzymes with multiple sterols as substrates and as activators (2015), J. Steroid Biochem. Mol. Biol., 151, 102-107.
[Warrier 2016] Warrier, M.; Zhang, J.; Bura, K.; Kelley, K.; Wilson, M.D.; Rudel, L.L.; Brown, J.M. Sterol O-acyltransferase 2-driven cholesterol esterification opposes liver X receptor-stimulated fecal neutral sterol loss (2016), Lipids, 51, 151-157.
[Toledo 2013] Toledo, J.D.; Garda, H.A.; Cabaleiro, L.V.; Cuellar, A.; Pellon-Maison, M.; Gonzalez-Baro, M.R.; Gonzalez, M.C. Apolipoprotein A-I Helsinki promotes intracellular acyl-CoA cholesterol acyltransferase (ACAT) protein accumulation (2013), Mol. Cell. Biochem., 377, 197-205.
[Zhan 2015] Zhan, Y.; Zhang, X.W.; Xiong, Y.; Li, B.L.; Nan, F.J. Design and synthesis of simple, yet potent and selective non-ring-A pyripyropene A-based inhibitors of acyl-coenzyme A: cholesterol acyltransferase 2 (ACAT2) (2015), Org. Biomol. Chem., 14, 747-751.
[Lopez 2018] Lopez, A.M.; Jones, R.D.; Repa, J.J.; Turley, S.D. Niemann-Pick C1-deficient mice lacking sterol O-acyltransferase 2 have less hepatic cholesterol entrapment and improved liver function (2018), Am. J. Physiol. Gastrointest. Liver Physiol., 315, G454-G463 .
[Neumann 2019] Neumann, B.; Chang, C.C.Y.; Chang, T.Y. Triton X-100 or octyl glucoside inactivates acyl-CoA cholesterol acyltransferase 1 by dissociating it from a two-fold dimer to a two-fold monomer (2019), Arch. Biochem. Biophys., 671, 103-110 .
[Shibuya 2018] Shibuya, K.; Kawamine, K.; Miura, T.; Ozaki, C.; Edano, T.; Mizuno, K.; Yoshinaka, Y.; Tsunenari, Y. Design, synthesis and pharmacology of aortic-selective acyl-CoA Cholesterol O-acyltransferase (ACAT/SOAT) inhibitors (2018), Bioorg. Med. Chem., 26, 4001-4013 .
[Lin 2020] Lin, H.; Lin, C.; Mersmann, H.; Ding, S. Sterol-O acyltransferase 1 is inhibited by gga-miR-181a-5p and gga-miR-429-3p through the TGFbeta pathway in endodermal epithelial cells of Japanese quail (2020), Comp. Biochem. Physiol. B Biochem. Mol. Biol., 240, 110376 .
[Ohshiro 2018] Ohshiro, T.; Seki, R.; Fukuda, T.; Uchida, R.; Tomoda, H. Celludinones, new inhibitors of sterol O-acyltransferase, produced by Talaromyces cellulolyticus BF-0307 (2018), J. Antibiot., 71, 1000-1007 .
[Iwasaki 2017] Iwasaki, A.; Tadenuma, T.; Sumimoto, S.; Ohshiro, T.; Ozaki, K.; Kobayashi, K.; Teruya, T.; Tomoda, H.; Suenaga, K. Biseokeaniamides A, B, and C, sterol O-Acyltransferase inhibitors from an Okeania sp. marine cyanobacterium (2017), J. Nat. Prod., 80, 1161-1166 .
[Zhan 2016] Zhan, Y.; Zhang, X.; Xiong, Y.; Li, B.; Nan, F. Design and synthesis of simple, yet potent and selective non-ring-A pyripyropene A-based inhibitors of acyl-coenzyme A Cholesterol acyltransferase 2 (ACAT2) (2016), Org. Biomol. Chem., 14, 747-751 .
[Farhat 2024] Farhat, N.Y.; Alexander, D.; McKee, K.; Iben, J.; Rodriguez-Gil, J.L.; Wassif, C.A.; Cawley, N.X.; Balch, W.E.; Porter, F.D. Sterol O-acyltransferase 1 (SOAT1) a genetic modifier of Niemann-Pick disease, type C1 (2024), Int. J. Mol. Sci., 25, 4217.